Automatic matches of the figure's words to Homo sapiens gene names (unchecked): GPR3, MOS, MYT1, WEE1, CDK1, APC

Caption: Regulation of oocyte maturation. Immature oocytes are held in G2 arrest through the activity of PKA, which is stimulated by GPR3-dependent production of cAMP. Progesterone signaling leads to a loss of PKA activity, leading to disinhibition of the CDK1 activator Cdc25 and stimulation of the CDK1 inhibitor Wee1. Additionally, progesterone stimulates translation of both Mos and cyclin B proteins (the former also stimulating translation of the latter) through induction of Eg2, which phosphorylates and activates CPEB to unmask the messages and promote their polyadenylation. In parallel, progesterone stimulates translation of RINGO, which can activate CDK1 independently of cyclin and make it phosphorylate and inhibit the CDK1 inhibitor Myt1. All of these events result in activation of MPF, which drives the oocyte into MI. Maturation continues via the Mos-MEK-ERK pathway as shown. Blockade of APC (anaphase-promoting complex) activity by CSF and Emi2 holds the mature oocyte at a second arrest until the time of fertilization.
Paper: Vertebrate Reproduction. Sally Kornbluth, et al. Cold Spring Harb Perspect Biol. 2015 Oct;7(10):a006064. PMC4588066, F1
Pathway figure: Regulation of oocyte maturation
